Induction, Somatic muscle paralysis leads to Increased Mortality
Key event relationship 1050, AOP-Wiki
Upstream event: Induction, Somatic muscle paralysis
Downstream event: Increased Mortality

Part of:
- Ionotropic gamma-aminobutyric acid receptor activation mediated neurotransmission inhibition leading to mortality (AOP 160)